ASIP: pathway-derived functional interactions
Reactome functional interaction network. Organism: Homo sapiens.

- ASIP inhibits (-) [inhibition] LNPEP, SLC2A4, VAMP2.
- ASIP inhibits (-) and is acted on by [activation, inhibition] PRKCI, PRKCZ.